Caption: Normal cells use nutrients such as glucose to run oxidative phosphorylation that efficiently produces energy (dotted grey line). In cancer cells, these nutrients are instead diverted into the hexosamine biosynthetic pathway to produce sugar nucleotide monomers and enhance the production of glycocalyx polymers such as mucins and HA. Cancer cells also produce large amounts of lactic acid and H+ that must be pumped out of the cell to avoid toxicity. Supplementing glucose can greatly increase the amount of HA (stained red in the inset) on the cell surface (fluorescence images reproduced from ref. , American Society for Biochemistry and Molecular Biology). ER, endoplasmic reticulum; TCA, tricarboxylic acid.
Paper: Physical biology of the cancer cell glycocalyx. Joe Chin-Hun Kuo, et al. Nat Phys. ;14(7):658-669. PMC8046174, F4
Pathway figure: Physical biology of the cancer cell glycocalyx
